Foxk2 (forkhead box K2)
Mus musculus, PhosphoSitePlus regulatory sites

Protein type: DNA-binding; Transcription factor
UniProt: Q3UCQ1

Modified sites with a known effect (2):
- S190 phosphorylation: HLISPLPsPTGTISA | function: intracellular localization | process: carcinogenesis, induced; transcription, altered | PMID 35412849
- S200 phosphorylation: GTISAANsCPSSPRG | function: intracellular localization | process: carcinogenesis, induced; transcription, altered | PMID 35412849
